Reaction: reduced [NADPH--hemoprotein reductase] + dodecanoate + O2 = oxidized [NADPH--hemoprotein reductase] + 7-hydroxydodecanoate + H2O
Not balanced or not checked.
Compounds:
- reduced [NADPH--hemoprotein reductase] (MNXM1090405; rheaG:11964)
- dodecanoate (MNXM402; chebi:18262), C12H23O2, charge -1, SMILES CCCCCCCCCCCC(=O)[O-]
- O2 (MNXM735438; chebi:15379), O2, charge 0, SMILES O=O
- oxidized [NADPH--hemoprotein reductase] (MNXM1090406; rheaG:11965)
- 7-hydroxydodecanoate (MNXM28700; chebi:84921), C12H23O3, charge -1, SMILES CCCCCC(O)CCCCCC(=O)[O-]
- H2O (WATER; mnx:WATER), H2O, charge 0, SMILES [H]O[H]

The same reaction in each source database:
- Rhea: dodecanoate + reduced [NADPH--hemoprotein reductase] + O2 = 7-hydroxydodecanoate + oxidized [NADPH--hemoprotein reductase] + H2O + H(+)

Names: laurate 7-monooxygenase
EC numbers: 1.14.14.130 (laurate 7-monooxygenase)
Source identifiers: Rhea 45084
MetaNetX MNXR168610
